# FadJ component of anaerobic fatty acid oxidation complex (Fatty acid oxidation complex subunit alpha_, fadJ, UniProt P77399)

Organism: Escherichia coli K-12
EC: 4.2.1.17; 5.1.2.3; 1.1.1.35
Copies in the complex: 2

## Function
Involved in 3-hydroxyacyl-CoA dehydrogenase activity. Catalyzes the formation of an hydroxyacyl-CoA by addition of water on enoyl-CoA. Also exhibits 3-hydroxyacyl-CoA epimerase and 3-hydroxyacyl-CoA dehydrogenase activities. Strongly involved in the anaerobic degradation of long and medium-chain fatty acids in the presence of nitrate and weakly involved in the aerobic degradation of long-chain fatty acids.

## Reactions catalysed
3-Hydroxyhexanoyl-CoA => (2E)-Hexenoyl-CoA